TNNI2 (troponin I type 2 (skeletal, fast))
Signalling relations curated in SPIKE. Organism: Homo sapiens.

- Interacts with: SMURF2 (Y2H) [PMID 18157088]; TRIM63 (Y2H) [PMID 18157088]